Organism: Homo sapiens
Source: TCDB, family

Members (5):
- RHAG, RHBG, RHCE, RHCG, RHD

Category: Ammonium Transporter Channel (Amt)